Kinetic measurements of one enzymatic reaction
Escherichia coli: glycerophosphocholine phosphodiesterase (EC 3.1.4.2), glpQ (P09394). Source: Purification and characterization of glpQ-encoded glycerophosphodiester phosphodiesterase from Escherichia coli K-12 (PMID 2829735).
  forward direction; activated by Ca2+; pH 9, 25 °C; concentration(Ca2+) 1e-05 M, Vmax 0.004667 mol s^-1 g^-1, Km(Glycerophosphoglycerol) 0.00035 M
  forward direction; activated by Ca2+; pH 9, 25 °C; Km(Glycerophosphoglycerol) 0.00066 M, concentration(Ca2+) 1.1e-05 M, Vmax 0.002667 katal g^-1
  forward direction; activated by Ca2+; pH 9, 25 °C; Km(Glycerophosphoglycerol) 0.0004 M, concentration(Ca2+) 0.00019 M, Vmax 0.003 mol s^-1 g^-1

Reaction: H2O + Glycerophosphoglycerol <-> Glycerol + Glycerol 3-phosphate (SABIO-RK)
MetaCyc Reaction: RXN-14073